Equation: (S)-malyl-CoA = glyoxylate + acetyl-CoA
Left side:
- (S)-malyl-CoA [(3S)-3-carboxy-3-hydroxypropanoyl-CoA(5−)]: CHEBI:57317; formula C25H35N7O20P3S, charge -5; SMILES CC(C)(COP(=O)([O-])OP(=O)([O-])OC[C@H]1O[C@@H](n2cnc3c(N)ncnc32)[C@H](O)[C@@H]1OP(=O)([O-])[O-])[C@@H](O)C(=O)NCCC(=O)NCCSC(=O)C[C@H](O)C(=O)[O-]
Right side:
- glyoxylate: CHEBI:36655; formula C2HO3, charge -1; SMILES O=CC(=O)[O-]
- acetyl-CoA [acetyl-CoA(4−)]: CHEBI:57288; formula C23H34N7O17P3S, charge -4; SMILES CC(=O)SCCNC(=O)CCNC(=O)[C@H](O)C(C)(C)COP(=O)([O-])OP(=O)([O-])OC[C@H]1O[C@@H](n2cnc3c(N)ncnc32)[C@H](O)[C@@H]1OP(=O)([O-])[O-]
Reaction SMILES (left to right): CC(C)(COP(=O)([O-])OP(=O)([O-])OC[C@H]1O[C@@H](N2C=NC3=C2N=CN=C3N)[C@H](O)[C@@H]1OP(=O)([O-])[O-])[C@@H](O)C(=O)NCCC(=O)NCCSC(=O)C[C@H](O)C(=O)[O-]>>[H]C(=O)C(=O)[O-].CC(=O)SCCNC(=O)CCNC(=O)[C@H](O)C(C)(C)COP(=O)([O-])OP(=O)([O-])OC[C@H]1O[C@@H](N2C=NC3=C2N=CN=C3N)[C@H](O)[C@@H]1OP(=O)([O-])[O-]
Status: approved, chemically balanced.

Enzymes curated in Swiss-Prot (10 proteins, 9 organisms):
- Cereibacter sphaeroides (strain ATCC 17023 / DSM 158 / JCM 6121 / CCUG 31486 / LMG 2827 / NBRC 12203 / NCIMB 8253 / ATH 2.4.1.) (Rhodobacter sphaeroides): mcl1 (Q3J5L6; experimental; PMID:20047909)
- Chloroflexus aurantiacus: mcl (S5N020; experimental; PMID:12374834)
- Haloarcula marismortui (strain ATCC 43049 / DSM 3752 / JCM 8966 / VKM B-1809) (Halobacterium marismortui): aceB (Q5V0X0; experimental; PMID:21252347); citE1 (Q5V463; experimental; PMID:21252347)
- Rhodobacter capsulatus (Rhodopseudomonas capsulata): mcl1 (B6E2X2; experimental; PMID:15687206)
- Cereibacter sphaeroides (strain ATCC 17025 / ATH 2.4.3) (Rhodobacter sphaeroides): mcl1 (A4WVF5)
- Cereibacter sphaeroides (strain ATCC 17029 / ATH 2.4.9) (Rhodobacter sphaeroides): mcl1 (A3PGR7)
- Cereibacter sphaeroides (strain KD131 / KCTC 12085) (Rhodobacter sphaeroides): mcl1 (B9KLE8)
- Chloroflexus aurantiacus (strain ATCC 29366 / DSM 635 / J-10-fl): mclA (A9WC35)
- Rhodobacter capsulatus (strain ATCC BAA-309 / NBRC 16581 / SB1003): mcl1 (D5AR83; by similarity)

Literature: PMID:21252347, PMID:20047909, PMID:14285256, PMID:4853084, PMID:12374834, PMID:15687206, PMID:17259315

Enzyme classification: EC 4.1.3.24, malyl-CoA lyase
Gene Ontology function: GO:0050083 malyl-CoA lyase activity
Cross-references: MetaCyc MALYL-COA-LYASE-RXN; KEGG R00473
Rhea entry RHEA:16629.
